Pathway: Mycotoxin biosynthesis
Organism: Cercospora nicotianae (Barn spot disease fungus)

Class: Mycotoxin biosynthesis

Member: Non-reducing polyketide synthase CTB1, gene CTB1, UniProt Q6DQW3, EC 2.3.1.-
  6 malonyl-CoA + acetyl-CoA + 6 H(+) => nor-toralactone + 6 CO2 + 7 CoA + 2 H2O [RHEA:62892] PMID:23108075
  Cofactors: pantetheine 4'-phosphate
  Function: Polyketide synthase; part of the gene cluster that mediates the biosynthesis of cercosporin, a light-activated, non-host-selective toxin (PubMed:12937958, PubMed:15915645, PubMed:26938470, PubMed:29610486). The perylenequinone chromophore of cercosporin absorbs light energy to attain an electronically-activated triplet state and produces active oxygen species such as the hydroxyl radical, superoxide, hydrogen peroxide or singlet oxygen upon reaction with oxygen molecules (PubMed:11701851). These reactive oxygen species cause damage to various cellular components including lipids, proteins and nucleic acids (PubMed:11701851). The first step of cercosporin biosynthesis is performed by the polyketide synthase CTB1 which catalyzes the formation of nor-toralactone (PubMed:23108075, PubMed:26938470, PubMed:29610486). The starter unit acyltransferase (SAT) domain of CTB1 initiates polyketide extension by the selective utilization of acetyl-CoA, which is elongated to the heptaketide in the beta-ketoacyl synthase (KS) domain by successive condensations with six malonyl units introduced by the malonyl acyltransferase (MAT) domain. The product template (PT) domain catalyzes C4-C9 and C2-C11 aldol cyclizations and dehydrations to a trihydroxynaphthalene, which is thought to be delivered to the thioesterase (TE) domain for product release (PubMed:23108075, PubMed:29610486). The bifunctional enzyme CTB3 then methylates nor-toralactone to toralactone before conducting an unusual oxidative aromatic ring opening (PubMed:17074519, PubMed:26938470). The O-methyltransferase CTB2 further methylates the nascent OH-6 of the CBT3 product, blocking further oxidation at this site before the reductase CTB6 reduces the 2-oxopropyl ketone at position C7, giving naphthalene (PubMed:17660442, PubMed:26938470). The FAD-dependent monooxygenase CTB5 in concert with the multicopper oxidase CTB12 are responsible for homodimerization of naphthalene with CTB7 installing the dioxepine moiety, finally producing cercosporin (PubMed:17660442, PubMed:26938470, PubMed:30809363). The fasciclin domain-containing protein CTB11 might act with CTB5 and CTB12 whereas the roles of CTB9 and CTB10 have still to be elucidated (By similarity).
  Evidence for the pathway: experimental (PMID:12937958, PMID:15915645, PMID:17462021, PMID:23108075, PMID:26938470)
Member: O-methyltransferase CTB2, gene CTB2, UniProt A0ST41, EC 2.1.1.-
  Function: O-methyltransferase; part of the gene cluster that mediates the biosynthesis of cercosporin, a light-activated, non-host-selective toxin (PubMed:15915645, PubMed:17074519, PubMed:26938470). The perylenequinone chromophore of cercosporin absorbs light energy to attain an electronically-activated triplet state and produces active oxygen species such as the hydroxyl radical, superoxide, hydrogen peroxide or singlet oxygen upon reaction with oxygen molecules (PubMed:11701851). These reactive oxygen species cause damage to various cellular components including lipids, proteins and nucleic acids (PubMed:11701851). The first step of cercosporin biosynthesis is performed by the polyketide synthase CTB1 which catalyzes the formation of nor-toralactone (PubMed:23108075, PubMed:26938470). The starter unit acyltransferase (SAT) domain of CTB1 initiates polyketide extension by the selective utilization of acetyl-CoA, which is elongated to the heptaketide in the beta-ketoacyl synthase (KS) domain by successive condensations with six malonyl units introduced by the malonyl acyltransferase (MAT) domain. The product template (PT) domain catalyzes C4-C9 and C2-C11 aldol cyclizations and dehydrations to a trihydroxynaphthalene, which is thought to be delivered to the thioesterase (TE) domain for product release (PubMed:23108075). The bifunctional enzyme CTB3 then methylates nor-toralactone to toralactone before conducting an unusual oxidative aromatic ring opening (PubMed:17074519, PubMed:26938470). The O-methyltransferase CTB2 further methylates the nascent OH-6 of the CBT3 product, blocking further oxidation at this site before the reductase CTB6 reduces the 2-oxopropyl ketone at position C7, giving naphthalene (PubMed:17660442, PubMed:26938470). The FAD-dependent monooxygenase CTB5 in concert with the multicopper oxidase CTB12 are responsible for homodimerization of naphthalene with CTB7 installing the dioxepine moiety, finally producing cercosporin (PubMed:17660442, PubMed:26938470, PubMed:30809363). The fasciclin domain-containing protein CTB11 might act with CTB5 and CTB12 whereas the roles of CTB9 and CTB10 have still to be elucidated (By similarity).
  Evidence for the pathway: experimental (PMID:17462021, PMID:26938470)
Member: Dual O-methyltransferase/FAD-dependent monooxygenase CTB3, gene CTB3, UniProt Q2I0M6, EC 2.1.1.-, 1.-.-.-
  nor-toralactone + S-adenosyl-L-methionine => toralactone + S-adenosyl-L-homocysteine + H(+) [RHEA:62908] PMID:26938470
  toralactone + NADH + O2 + H(+) => 1-(3,4,5-trihydroxy-7-methoxynaphthalen-2-yl)propan-2-one + CO2 + NAD(+) [RHEA:62912] PMID:26938470
  Function: Dual O-methyltransferase/FAD-dependent monooxygenase; part of the gene cluster that mediates the biosynthesis of cercosporin, a light-activated, non-host-selective toxin (PubMed:15915645, PubMed:17074519, PubMed:26938470). The perylenequinone chromophore of cercosporin absorbs light energy to attain an electronically-activated triplet state and produces active oxygen species such as the hydroxyl radical, superoxide, hydrogen peroxide or singlet oxygen upon reaction with oxygen molecules (PubMed:11701851). These reactive oxygen species cause damage to various cellular components including lipids, proteins and nucleic acids (PubMed:11701851). The first step of cercosporin biosynthesis is performed by the polyketide synthase CTB1 which catalyzes the formation of nor-toralactone (PubMed:23108075, PubMed:26938470). The starter unit acyltransferase (SAT) domain of CTB1 initiates polyketide extension by the selective utilization of acetyl-CoA, which is elongated to the heptaketide in the beta-ketoacyl synthase (KS) domain by successive condensations with six malonyl units introduced by the malonyl acyltransferase (MAT) domain. The product template (PT) domain catalyzes C4-C9 and C2-C11 aldol cyclizations and dehydrations to a trihydroxynaphthalene, which is thought to be delivered to the thioesterase (TE) domain for product release (PubMed:23108075). The bifunctional enzyme CTB3 then methylates nor-toralactone to toralactone before conducting an unusual oxidative aromatic ring opening (PubMed:17074519, PubMed:26938470). The O-methyltransferase CTB2 further methylates the nascent OH-6 of the CBT3 product, blocking further oxidation at this site before the reductase CTB6 reduces the 2-oxopropyl ketone at position C7, giving naphthalene (PubMed:17660442, PubMed:26938470). The FAD-dependent monooxygenase CTB5 in concert with the multicopper oxidase CTB12 are responsible for homodimerization of naphthalene with CTB7 installing the dioxepine moiety, finally producing cercosporin (PubMed:17660442, PubMed:26938470, PubMed:30809363). The fasciclin domain-containing protein CTB11 might act with CTB5 and CTB12 whereas the roles of CTB9 and CTB10 have still to be elucidated (By similarity).
  Evidence for the pathway: experimental (PMID:17074519, PMID:17462021, PMID:26938470)
Member: FAD-dependent monooxygenase CTB5, gene CTB5, UniProt A0ST43, EC 1.-.-.-
  Function: FAD-dependent monooxygenase; part of the gene cluster that mediates the biosynthesis of cercosporin, a light-activated, non-host-selective toxin (PubMed:15915645, PubMed:17074519, PubMed:26938470). The perylenequinone chromophore of cercosporin absorbs light energy to attain an electronically-activated triplet state and produces active oxygen species such as the hydroxyl radical, superoxide, hydrogen peroxide or singlet oxygen upon reaction with oxygen molecules (PubMed:11701851). These reactive oxygen species cause damage to various cellular components including lipids, proteins and nucleic acids (PubMed:11701851). The first step of cercosporin biosynthesis is performed by the polyketide synthase CTB1 which catalyzes the formation of nor-toralactone (PubMed:23108075, PubMed:26938470). The starter unit acyltransferase (SAT) domain of CTB1 initiates polyketide extension by the selective utilization of acetyl-CoA, which is elongated to the heptaketide in the beta-ketoacyl synthase (KS) domain by successive condensations with six malonyl units introduced by the malonyl acyltransferase (MAT) domain. The product template (PT) domain catalyzes C4-C9 and C2-C11 aldol cyclizations and dehydrations to a trihydroxynaphthalene, which is thought to be delivered to the thioesterase (TE) domain for product release (PubMed:23108075). The bifunctional enzyme CTB3 then methylates nor-toralactone to toralactone before conducting an unusual oxidative aromatic ring opening (PubMed:17074519, PubMed:26938470). The O-methyltransferase CTB2 further methylates the nascent OH-6 of the CBT3 product, blocking further oxidation at this site before the reductase CTB6 reduces the 2-oxopropyl ketone at position C7, giving naphthalene (PubMed:17660442, PubMed:26938470). The FAD-dependent monooxygenase CTB5 in concert with the multicopper oxidase CTB12 are responsible for homodimerization of naphthalene with CTB7 installing the dioxepine moiety, finally producing cercosporin (PubMed:17660442, PubMed:26938470, PubMed:30809363). The fasciclin domain-containing protein CTB11 might act with CTB5 and CTB12 whereas the roles of CTB9 and CTB10 have still to be elucidated (By similarity).
  Evidence for the pathway: experimental (PMID:17462021, PMID:17660442, PMID:26938470)
Member: Ketoreductase CTB6, gene CTB6, UniProt A0ST44, EC 1.-.-.-
  Function: Ketoreductase; part of the gene cluster that mediates the biosynthesis of cercosporin, a light-activated, non-host-selective toxin (PubMed:15915645, PubMed:17074519, PubMed:26938470). The perylenequinone chromophore of cercosporin absorbs light energy to attain an electronically-activated triplet state and produces active oxygen species such as the hydroxyl radical, superoxide, hydrogen peroxide or singlet oxygen upon reaction with oxygen molecules (PubMed:11701851). These reactive oxygen species cause damage to various cellular components including lipids, proteins and nucleic acids (PubMed:11701851). The first step of cercosporin biosynthesis is performed by the polyketide synthase CTB1 which catalyzes the formation of nor-toralactone (PubMed:23108075, PubMed:26938470). The starter unit acyltransferase (SAT) domain of CTB1 initiates polyketide extension by the selective utilization of acetyl-CoA, which is elongated to the heptaketide in the beta-ketoacyl synthase (KS) domain by successive condensations with six malonyl units introduced by the malonyl acyltransferase (MAT) domain. The product template (PT) domain catalyzes C4-C9 and C2-C11 aldol cyclizations and dehydrations to a trihydroxynaphthalene, which is thought to be delivered to the thioesterase (TE) domain for product release (PubMed:23108075). The bifunctional enzyme CTB3 then methylates nor-toralactone to toralactone before conducting an unusual oxidative aromatic ring opening (PubMed:17074519, PubMed:26938470). The O-methyltransferase CTB2 further methylates the nascent OH-6 of the CBT3 product, blocking further oxidation at this site before the reductase CTB6 reduces the 2-oxopropyl ketone at position C7, giving naphthalene (PubMed:17660442, PubMed:26938470). The FAD-dependent monooxygenase CTB5 in concert with the multicopper oxidase CTB12 are responsible for homodimerization of naphthalene with CTB7 installing the dioxepine moiety, finally producing cercosporin (PubMed:17660442, PubMed:26938470, PubMed:30809363). The fasciclin domain-containing protein CTB11 might act with CTB5 and CTB12 whereas the roles of CTB9 and CTB10 have still to be elucidated (By similarity).
  Evidence for the pathway: experimental (PMID:17462021, PMID:17660442, PMID:26938470)
Member: Monooxygenase CTB7, gene CTB7, UniProt A0ST45, EC 1.-.-.-
  Function: Monooxygenase; part of the gene cluster that mediates the biosynthesis of cercosporin, a light-activated, non-host-selective toxin (PubMed:15915645, PubMed:17074519, PubMed:26938470). The perylenequinone chromophore of cercosporin absorbs light energy to attain an electronically-activated triplet state and produces active oxygen species such as the hydroxyl radical, superoxide, hydrogen peroxide or singlet oxygen upon reaction with oxygen molecules (PubMed:11701851). These reactive oxygen species cause damage to various cellular components including lipids, proteins and nucleic acids (PubMed:11701851). The first step of cercosporin biosynthesis is performed by the polyketide synthase CTB1 which catalyzes the formation of nor-toralactone (PubMed:23108075, PubMed:26938470). The starter unit acyltransferase (SAT) domain of CTB1 initiates polyketide extension by the selective utilization of acetyl-CoA, which is elongated to the heptaketide in the beta-ketoacyl synthase (KS) domain by successive condensations with six malonyl units introduced by the malonyl acyltransferase (MAT) domain. The product template (PT) domain catalyzes C4-C9 and C2-C11 aldol cyclizations and dehydrations to a trihydroxynaphthalene, which is thought to be delivered to the thioesterase (TE) domain for product release (PubMed:23108075). The bifunctional enzyme CTB3 then methylates nor-toralactone to toralactone before conducting an unusual oxidative aromatic ring opening (PubMed:17074519, PubMed:26938470). The O-methyltransferase CTB2 further methylates the nascent OH-6 of the CBT3 product, blocking further oxidation at this site before the reductase CTB6 reduces the 2-oxopropyl ketone at position C7, giving naphthalene (PubMed:17660442, PubMed:26938470). The FAD-dependent monooxygenase CTB5 in concert with the multicopper oxidase CTB12 are responsible for homodimerization of naphthalene with CTB7 installing the dioxepine moiety, finally producing cercosporin (PubMed:17660442, PubMed:26938470, PubMed:30809363). The fasciclin domain-containing protein CTB11 might act with CTB5 and CTB12 whereas the roles of CTB9 and CTB10 have still to be elucidated (By similarity).
  Evidence for the pathway: experimental (PMID:17462021, PMID:17660442, PMID:26938470)
